Pathway figure: Schematic pathway for synthesis of MNPs·GO-CysA
Paper: Cysteic acid grafted to magnetic graphene oxide as a promising recoverable solid acid catalyst for the synthesis of diverse 4H-chromene. Firouz Matloubi Moghaddam, et al. Sci Rep. 2020;10:20968. PMC7708834, F3

Caption: The schematic pathway for synthesis of MNPs·GO-CysA.
